(3R)-beta-phenylalanine---CoA ligase
EC 6.2.1.78
Also called: N7525_006484; beta-phenylalanine coenzyme A ligase; TAAE16 (gene name)

## Reactions in KEGG
  ATP + L-beta-Phenylalanine + CoA <=> AMP + Diphosphate + beta-Phenylalanoyl-CoA (R13496)
  ATP + L-beta-Phenylalanine <=> Diphosphate + (3R)-beta-Phenylalanineadenylate (R13497)
  [(3R)-beta-Phenylalanyl]adenylate + CoA <=> AMP + beta-Phenylalanoyl-CoA (R13498)

## Pathways
  Diterpenoid biosynthesis (map00904)
  Biosynthesis of secondary metabolites (map01110)

## Orthologs
  (3R)-beta-phenylalanine---CoA ligase / medium-chain acyl-CoA ligase (K28328)
  (3R)-beta-phenylalanine---CoA ligase (PCL, K28367)
